Lessons learned from the study of human inborn errors of innate immunity
Lessons learned from the study of human inborn errors of innate immunity. Giorgia Bucciol, et al. J Allergy Clin Immunol. ;143(2):507-527. PMC6358521, Figure 1:

Bacterial components are recognized by TLR1/2, TLR2/6 and TLR4, triggering recruitment of the TIR domain-containing adapter molecules TIRAP and MyD88, while TLR5 and IL-1R directly activate MyD88, followed by recruitment of IRAK family members. Upon sensing of fungal infections, CLRs signal through the CARD9-BCL10-MALT1 complex. Both signaling pathways eventually lead to activation of the IKK complex (IKKα, IKKβ, and NEMO/IKKγ) and to the phosphorylation of IκBα via TAK1 (the classic MyD88-dependent pathway). After IκBα degradation, NF-κB heterodimers (p50:RelA or p50:cRel) translocate to the nucleus (canonical NF-κB pathway). By contrast, the noncanonical NF-κB pathway is induced upon activation of some TNF-R super-family members, such as CD40, BAFF-R or LT-β receptor, and involves the IKKα-mediated phosphorylation of p100 associated with RelB, leading to the generation of transcriptionally active p52:RelB complexes. IKKα activation and the phosphorylation of p100 depend on NIK activation. NFκB activation and translocation results in the induction of inflammatory cytokine genes (such as IL-21, IL-23 and IL-6). Upon binding to their receptors (expressed on T and innate lymphoid cells), the pro-inflammatory cytokines activate T cells via the transcription factor STAT3 and upregulate RORγT expression, resulting in the differentiation of these cells into IL17-producing T cells. *gp130 is a ubiquitously expressed protein scaffolding many cytokine receptors, such as IL6R, IL-11R, IL-27R, oncostatin M and other. B) IFN-γ/IL-12 response to mycobacterial infection and Salmonella. Upon mycobacterial infection, the IFN-γ/IL-12 axis is induced in APCs and T/NK cells. IL-12, IL-23 and IFN-γ are secreted in a positive loop between them, and through their receptors (IL-12Rβ1/2, IL-12Rβ1/IL-23R and IFNGR1/2) activate downstream signaling via TYK2, JAK1–2 and STAT1, finally inducing the transcription of ISGs. For all proteins shadowed in grey mutations have been described.

Automatic matches of the figure's words to Homo sapiens gene names (unchecked): TLR5, TLR1, BCR, CD40, LTBR, TYK2, IL12RB2, JAK2, TIRAP, ISG15, IL12RB1, IL23R, MYD88, JAK1, IFNGR1, IFNGR2, IRAK4, STAT1, MALT1, SHARPIN, IL17RC, RELA, RELB, STAT3, DCT
